Pathway figure: Metabolic regulation of cell growth and proliferation
Paper: Metabolic regulation of cell growth and proliferation. Jiajun Zhu, et al. Nat Rev Mol Cell Biol. ;20(7):436-450. PMC6592760, F2
Text mining of the figure suggests these Homo sapiens genes: ATF4, MT-TA, ASNS, PHGDH, PSAT1, RHEB

Caption: Cellular levels of amino acids can be increased by increased expression and cell membrane retention of amino acid transporters, which is downstream of receptor tyrosine kinase signalling mediated by growth factors. In addition, mechanistic target of rapamycin complex 1 (mTORC1) senses growth factor signalling and the presence of amino acids to promote the utilization of amino acids by activating protein translation. CASTOR1, Sestrin2, and SAMTOR are amino acid sensor proteins for arginine, leucine, and methionine (through S-adenosylmethionine (SAM)), respectively. These sensors control the activity of the GATOR2–GATOR1 complexes, negatively regulating the activity of RAG GTPases and hence inhibiting mTORC1 localization to the lysosome and activation. The suppressive functions of these sensors are diminished in the presence of the amino acids that they sense, leading to the activation of mTORC1. When amino acid levels are low, general control nonderepressible (GCN2) is activated by the increase of uncharged tRNAs and results in the inhibition of global protein translation (not shown). Paradoxically, GCN2 activation leads to increased expression of activating transcription factor 4 (ATF4). ATF4 mediates integrated stress response that includes the upregulation of genes that mediate amino acid uptake, synthesis and utilization (translation) to eventually support cell adaptation and recovery from stress. Note that ATF4 increases the expression of a variety of tRNA synthetases that allows the cell to better capture the limited amount of cellular amino acid for protein translation, which facilitates the production of proteins that are critical in stress adaptation and recovery. Cells can also acquire amino acids through macropinocytosis of extracellular proteins followed by their lysosomal degradation. Macropinocytic utilization is inhibited by mTORC1 and is promoted in cancer via oncogenic RAS and phosphoinositide 3-kinase (PI3K) pathway. Certain cancers have also been associated with upregulation of phosphoglycerate dehydrogenase (PHGDH), leading to increased serine synthesis. These cancers depend on PHGDH for growth and interference with de novo serine biosynthesis could be explored as a potential strategy in cancer treatment. Cancer associated adaptations are highlighted in red.ASNS, asparagine synthetase; PSAT1, phosphoserine aminotransferase 1; RHEB, Ras homolog enriched in brain; TSC, tuberous sclerosis complex; x(c)(−), cystine–glutamine antiporter.
